# Epha8 (Eph receptor A8)

Organism: Mus musculus
Source: PhosphoSitePlus kinase-substrate dataset
Notation: residue and position, then seven residues on each side, with modifiable residues in lower case

Substrates (1):
- Epha8 (Eph receptor A8): Y838 LAYGERPyWNMTNQD in PK_Tyr_Ser-Thr (in vitro); Y615 FSAEPHTyEEPGRAG in EphA2_TM (in vitro)
